Maneb (part 3 of 5)
Mus musculus, Comparative Toxicogenomics Database, MeSH D008344

- Silymarin inhibits the reaction [[Maneb co-treated with Paraquat] results in increased expression of IFNG mRNA] (PMID 23963992)
- [Maneb co-treated with Paraquat] results in decreased expression of IGF1 mRNA (PMID 23963992)
- Melatonin inhibits the reaction [[Maneb co-treated with Paraquat] results in decreased expression of IGF1 mRNA] (PMID 23963992)
- Silymarin inhibits the reaction [[Maneb co-treated with Paraquat] results in decreased expression of IGF1 mRNA] (PMID 23963992)
- [Maneb co-treated with Paraquat] results in decreased expression of IGSF21 mRNA (PMID 36117858)
- [Maneb co-treated with Paraquat] results in increased expression of IGSF5 mRNA (PMID 36117858)
- Glyburide inhibits the reaction [[Maneb co-treated with Paraquat] results in increased expression of IL1B protein] (PMID 34052309)
- Glyburide inhibits the reaction [[Paraquat co-treated with Maneb] results in increased expression of IL1B protein] (PMID 32375810)
- ITGAM protein affects the reaction [[Paraquat co-treated with Maneb] results in increased expression of IL1B mRNA] (PMID 32375810)
- ITGAM protein affects the reaction [[Paraquat co-treated with Maneb] results in increased expression of IL1B protein] (PMID 32375810)
- [Maneb co-treated with Paraquat] results in increased expression of IL1B mRNA (PMID 23963992, 34052309)
- [Maneb co-treated with Paraquat] results in increased expression of IL1B protein (PMID 34052309)
- Melatonin inhibits the reaction [[Maneb co-treated with Paraquat] results in increased expression of IL1B mRNA] (PMID 23963992)
- [Paraquat co-treated with Maneb] results in increased expression of IL1B mRNA (PMID 29568078, 32169474, 32375810)
- [Paraquat co-treated with Maneb] results in increased expression of IL1B protein (PMID 32375810)
- Poloxamer inhibits the reaction [[Paraquat co-treated with Maneb] results in increased expression of IL1B mRNA] (PMID 32169474)
- Silymarin inhibits the reaction [[Maneb co-treated with Paraquat] results in increased expression of IL1B mRNA] (PMID 23963992)
- Taurine inhibits the reaction [[Paraquat co-treated with Maneb] results in increased expression of IL1B mRNA] (PMID 29568078)
- [Paraquat co-treated with Maneb] results in increased expression of IL6 mRNA (PMID 32169474)
- Poloxamer inhibits the reaction [[Paraquat co-treated with Maneb] results in increased expression of IL6 mRNA] (PMID 32169474)
- [Maneb co-treated with Paraquat] results in decreased expression of INHBA mRNA (PMID 23017109)
- [Paraquat co-treated with Maneb] affects the expression of INHBA mRNA (PMID 22563483)
- [Maneb co-treated with Paraquat] results in increased expression of INKA2 mRNA (PMID 36117858)
- [Maneb co-treated with Paraquat] results in increased expression of INPP4A mRNA (PMID 36117858)
- [Maneb co-treated with Paraquat] results in decreased expression of INPP4B mRNA (PMID 36117858)
- [Maneb co-treated with Paraquat] results in decreased expression of INPP5D mRNA (PMID 36117858)
- [Maneb co-treated with Paraquat] results in decreased expression of INSIG1 mRNA (PMID 36117858)
- [Maneb co-treated with Paraquat] results in decreased expression of IQSEC3 mRNA (PMID 36117858)
- [Maneb co-treated with Paraquat] results in decreased expression of IRS2 mRNA (PMID 23963992)
- [Maneb co-treated with Paraquat] results in increased expression of IRS2 mRNA (PMID 36117858)
- Melatonin inhibits the reaction [[Maneb co-treated with Paraquat] results in decreased expression of IRS2 mRNA] (PMID 23963992)
- [Maneb co-treated with Paraquat] results in decreased expression of ISLR2 mRNA (PMID 36117858)
- [Maneb co-treated with Paraquat] results in decreased expression of ISOC2B mRNA (PMID 36117858)
- [Maneb co-treated with Paraquat] results in decreased expression of ITGA7 mRNA (PMID 36117858)
- acetovanillone inhibits the reaction [[Maneb co-treated with Paraquat] results in increased expression of ITGAM protein] (PMID 28202386)
- acetovanillone inhibits the reaction [[Paraquat co-treated with Maneb] results in increased expression of ITGAM protein] (PMID 30797899)
- ITGAM protein affects the reaction [[Paraquat co-treated with Maneb] results in increased expression of NLRP3 protein] (PMID 32375810)
- ITGAM protein affects the reaction [[Paraquat co-treated with Maneb] results in increased expression of TNF mRNA] (PMID 32375810)
- [Maneb co-treated with Paraquat] results in increased expression of ITGAM protein (PMID 28202386)
- [Paraquat co-treated with Maneb] results in increased expression of ITGAM mRNA (PMID 32169474)
- [Paraquat co-treated with Maneb] results in increased expression of ITGAM protein (PMID 30797899, 32375810)
- Poloxamer inhibits the reaction [[Paraquat co-treated with Maneb] results in increased expression of ITGAM mRNA] (PMID 32169474)
- [Paraquat co-treated with Maneb] affects the expression of ITGB8 mRNA (PMID 22563483)
- [Maneb co-treated with Paraquat] results in decreased expression of ITPR1 mRNA (PMID 23963992)
- Melatonin inhibits the reaction [[Maneb co-treated with Paraquat] results in decreased expression of ITPR1 mRNA] (PMID 23963992)
- [Maneb co-treated with Paraquat] results in increased expression of IVNS1ABP mRNA (PMID 36117858)
- [Paraquat co-treated with Maneb] results in decreased expression of JPT1 mRNA (PMID 18386188)
- [Paraquat co-treated with Maneb] affects the expression of KCNA2 mRNA (PMID 22563483)
- [Maneb co-treated with Paraquat] results in decreased expression of KCNA5 mRNA (PMID 36117858)
- [Maneb co-treated with Paraquat] results in decreased expression of KCNC1 mRNA (PMID 36117858)
- [Maneb co-treated with Paraquat] results in decreased expression of KCNC3 mRNA (PMID 36117858)
- [Maneb co-treated with Paraquat] results in decreased expression of KCND1 mRNA (PMID 36117858)
- [Maneb co-treated with Paraquat] results in decreased expression of KCND3 mRNA (PMID 36117858)
- [Maneb co-treated with Paraquat] results in increased expression of KCNH3 mRNA (PMID 36117858)
- [Maneb co-treated with Paraquat] results in decreased expression of KCNJ12 mRNA (PMID 36117858)
- [Maneb co-treated with Paraquat] results in increased expression of KCNJ3 mRNA (PMID 36117858)
- [Maneb co-treated with Paraquat] results in decreased expression of KCNK12 mRNA (PMID 36117858)
- [Paraquat co-treated with Maneb] affects the expression of KCNMA1 mRNA (PMID 22563483)
- [Maneb co-treated with Paraquat] results in decreased expression of KCNMB4 mRNA (PMID 36117858)
- [Maneb co-treated with Paraquat] results in decreased expression of KCTD10 mRNA (PMID 36117858)
- [Maneb co-treated with Paraquat] results in decreased expression of KHDRBS2 mRNA (PMID 36117858)
- [Maneb co-treated with Paraquat] results in increased expression of KHDRBS3 mRNA (PMID 36117858)
- [Paraquat co-treated with Maneb] affects the expression of KIF1B mRNA (PMID 22563483)
- [Maneb co-treated with Paraquat] results in decreased expression of KIF3B mRNA (PMID 36117858)
- [Paraquat co-treated with Maneb] affects the expression of KLF2 mRNA (PMID 22563483)
- [Paraquat co-treated with Maneb] affects the expression of KLHL15 mRNA (PMID 22563483)
- [Maneb co-treated with Paraquat] results in increased expression of KLHL2 mRNA (PMID 36117858)
- [Maneb co-treated with Paraquat] results in decreased expression of KLHL32 mRNA (PMID 36117858)
- [Maneb co-treated with Paraquat] results in decreased expression of KLHL42 mRNA (PMID 36117858)
- [Maneb co-treated with Paraquat] results in decreased expression of KRI1 mRNA (PMID 36117858)
- [Maneb co-treated with Paraquat] results in decreased expression of LAMA5 mRNA (PMID 36117858)
- [Paraquat co-treated with Maneb] affects the expression of LAMC2 mRNA (PMID 22563483)
- [Maneb co-treated with Paraquat] results in decreased expression of LCORL mRNA (PMID 36117858)
- [Paraquat co-treated with Maneb] affects the expression of LIFR mRNA (PMID 22563483)
- [Paraquat co-treated with Maneb] results in decreased expression of LIMK2 mRNA (PMID 18386188)
- [Maneb co-treated with Paraquat] results in decreased expression of LIN7A mRNA (PMID 36117858)
- [Maneb co-treated with Paraquat] results in increased expression of LMLN mRNA (PMID 36117858)
- [Maneb co-treated with Paraquat] results in decreased expression of LMO3 mRNA (PMID 36117858)
- [Paraquat co-treated with Maneb] affects the expression of LORICRIN mRNA (PMID 22563483)
- [Maneb co-treated with Paraquat] results in decreased expression of LPL mRNA (PMID 36117858)
- [Maneb co-treated with Paraquat] results in decreased expression of LRFN1 mRNA (PMID 36117858)
- [Maneb co-treated with Paraquat] results in increased expression of LRFN5 mRNA (PMID 36117858)
- [Paraquat co-treated with Maneb] affects the expression of LRP4 mRNA (PMID 22563483)
- [Paraquat co-treated with Maneb] results in decreased expression of LRRC17 mRNA (PMID 18386188)
- [Maneb co-treated with Paraquat] results in decreased expression of LRRC24 mRNA (PMID 36117858)
- [Paraquat co-treated with Maneb] results in decreased expression of LRRC41 mRNA (PMID 18386188)
- [Maneb co-treated with Paraquat] results in decreased expression of LRRC4C mRNA (PMID 36117858)
- [Maneb co-treated with Paraquat] results in increased expression of LRRC7 mRNA (PMID 36117858)
- [LRRK2 protein mutant form co-treated with Maneb co-treated with Paraquat] results in decreased expression of NDP mRNA (PMID 23017109)
- [LRRK2 protein mutant form co-treated with Maneb co-treated with Paraquat] results in decreased expression of NRG1 mRNA (PMID 23017109)
- [LRRK2 protein mutant form co-treated with Maneb co-treated with Paraquat] results in decreased expression of NTN1 mRNA (PMID 23017109)
- [LRRK2 protein mutant form co-treated with Maneb co-treated with Paraquat] results in decreased expression of PAX6 mRNA (PMID 23017109)
- [LRRK2 protein mutant form co-treated with Maneb co-treated with Paraquat] results in decreased expression of POU3F3 mRNA (PMID 23017109)
- [LRRK2 protein mutant form co-treated with Maneb co-treated with Paraquat] results in decreased expression of VEGFA mRNA (PMID 23017109)
- [Maneb co-treated with Paraquat] results in increased expression of LRRN2 mRNA (PMID 36117858)
- [Maneb co-treated with Paraquat] results in decreased expression of LRRN3 mRNA (PMID 36117858)
- [Maneb co-treated with Paraquat] results in increased expression of LRRTM3 mRNA (PMID 36117858)
- [Maneb co-treated with Paraquat] results in decreased expression of LSM11 mRNA (PMID 36117858)
- [Maneb co-treated with Paraquat] results in decreased expression of LTBP1 mRNA (PMID 36117858)
- [Maneb co-treated with Paraquat] results in decreased expression of LY6A mRNA (PMID 36117858)
- [Paraquat co-treated with Maneb] results in decreased expression of LYNX1 mRNA (PMID 18386188)
- [Maneb co-treated with Paraquat] results in decreased expression of LYPD1 mRNA (PMID 36117858)
- [Maneb co-treated with Paraquat] results in increased expression of LZTS1 mRNA (PMID 36117858)
- [Paraquat co-treated with Maneb] results in decreased expression of MACF1 mRNA (PMID 18386188)
- [Maneb co-treated with Paraquat] results in increased expression of MADD mRNA (PMID 36117858)
- [Maneb co-treated with Paraquat] results in decreased expression of MAP2 mRNA (PMID 23963992)
- Melatonin inhibits the reaction [[Maneb co-treated with Paraquat] results in decreased expression of MAP2 mRNA] (PMID 23963992)
- Silymarin inhibits the reaction [[Maneb co-treated with Paraquat] results in decreased expression of MAP2 mRNA] (PMID 23963992)
- [Maneb co-treated with Paraquat] results in decreased expression of MAP2K1 mRNA (PMID 23963992)
- Melatonin inhibits the reaction [[Maneb co-treated with Paraquat] results in decreased expression of MAP2K1 mRNA] (PMID 23963992)
- Silymarin inhibits the reaction [[Maneb co-treated with Paraquat] results in decreased expression of MAP2K1 mRNA] (PMID 23963992)
- [Maneb co-treated with Paraquat] results in decreased expression of MAP2K4 mRNA (PMID 36117858)
- [Maneb co-treated with Paraquat] results in increased expression of MAP2K6 mRNA (PMID 23963992)
- Melatonin inhibits the reaction [[Maneb co-treated with Paraquat] results in increased expression of MAP2K6 mRNA] (PMID 23963992)
- Silymarin inhibits the reaction [[Maneb co-treated with Paraquat] results in increased expression of MAP2K6 mRNA] (PMID 23963992)
- [Maneb co-treated with Paraquat] results in increased expression of MAP3K7 mRNA (PMID 36117858)
- [Maneb co-treated with Paraquat] results in decreased expression of MAP9 mRNA (PMID 36117858)
- acetovanillone inhibits the reaction [[Paraquat co-treated with Maneb] results in increased phosphorylation of MAPK1 protein] (PMID 30797899)
- [Paraquat co-treated with Maneb] results in increased phosphorylation of MAPK1 protein (PMID 30797899)
- [Paraquat co-treated with Maneb] affects the expression of MAPK15 mRNA (PMID 22563483)
- acetovanillone inhibits the reaction [[Paraquat co-treated with Maneb] results in increased phosphorylation of MAPK3 protein] (PMID 30797899)
- [Paraquat co-treated with Maneb] results in increased phosphorylation of MAPK3 protein (PMID 30797899)
- [Maneb co-treated with Paraquat] results in increased expression of MAPK8 mRNA (PMID 36117858)
- [Maneb co-treated with Paraquat] results in decreased expression of MAPT mRNA (PMID 23963992)
- Melatonin inhibits the reaction [[Maneb co-treated with Paraquat] results in decreased expression of MAPT mRNA] (PMID 23963992)
- Silymarin inhibits the reaction [[Maneb co-treated with Paraquat] results in decreased expression of MAPT mRNA] (PMID 23963992)
- [Paraquat co-treated with Maneb] affects the expression of MARCHF9 mRNA (PMID 22563483)
- [Maneb co-treated with Paraquat] results in decreased expression of MASP1 mRNA (PMID 36117858)
- [Maneb co-treated with Paraquat] results in increased expression of MATN2 mRNA (PMID 36117858)
- [Maneb co-treated with Paraquat] results in decreased expression of MB21D2 mRNA (PMID 36117858)
- [Paraquat co-treated with Maneb] results in decreased expression of MBD3 mRNA (PMID 18386188)
- [Paraquat co-treated with Maneb] results in increased expression of MBD3 mRNA (PMID 18386188)
- [Maneb co-treated with Paraquat] results in decreased expression of MBLAC2 mRNA (PMID 36117858)
- [Paraquat co-treated with Maneb] results in increased expression of MBNL1 mRNA (PMID 18386188)
- [Paraquat co-treated with Maneb] affects the expression of MBOAT2 mRNA (PMID 22563483)
- [Maneb co-treated with Paraquat] results in increased expression of MCF2L mRNA (PMID 36117858)
- [Maneb co-treated with Paraquat] results in decreased expression of MCM6 mRNA (PMID 36117858)
- [Maneb co-treated with Paraquat] results in decreased expression of MCTP1 mRNA (PMID 36117858)
- [Maneb co-treated with Paraquat] results in decreased expression of MDGA1 mRNA (PMID 36117858)
- [Paraquat co-treated with Maneb] results in decreased expression of MDM4 mRNA (PMID 18386188)
- [Maneb co-treated with Paraquat] results in increased expression of ME3 mRNA (PMID 36117858)
- [Maneb co-treated with Paraquat] results in increased expression of MEGF9 mRNA (PMID 36117858)
- [Maneb co-treated with Paraquat] results in increased expression of MEIS3 mRNA (PMID 36117858)
- [Paraquat co-treated with Maneb] results in decreased expression of MFGE8 mRNA (PMID 18386188)
- [Maneb co-treated with Paraquat] results in decreased expression of MFSD4A mRNA (PMID 36117858)
- [Maneb co-treated with Paraquat] results in decreased expression of MGAT4C mRNA (PMID 36117858)
- [Maneb co-treated with Paraquat] results in decreased expression of MGST3 mRNA (PMID 36117858)
- [Maneb co-treated with Paraquat] results in decreased expression of MICAL3 mRNA (PMID 36117858)
- [Maneb co-treated with Paraquat] results in increased expression of MIR124A-1HG mRNA (PMID 36117858)
- [Maneb co-treated with Paraquat] results in increased expression of MKI67 mRNA (PMID 36117858)
- [Maneb co-treated with Paraquat] results in increased expression of MPPED1 mRNA (PMID 36117858)
- [Paraquat co-treated with Maneb] results in increased expression of MRC1 mRNA (PMID 29568078)
- [Paraquat co-treated with Maneb] results in decreased expression of MRPL15 mRNA (PMID 18386188)
- [Paraquat co-treated with Maneb] affects the expression of MRTFB mRNA (PMID 22563483)
- [Maneb co-treated with Paraquat] results in decreased expression of MRVI1 mRNA (PMID 36117858)
- [Paraquat co-treated with Maneb] results in decreased expression of MT1 mRNA (PMID 18386188)
- [Maneb co-treated with Paraquat] results in decreased expression of MTCL1 mRNA (PMID 36117858)
- [Paraquat co-treated with Maneb] results in decreased expression of MTHFR mRNA (PMID 18386188)
- [Maneb co-treated with Paraquat] results in decreased expression of MTOR mRNA (PMID 36117858)
- Maneb promotes the reaction [Paraquat results in increased expression of MTOR protein] (PMID 22292029)
- [Paraquat co-treated with Maneb] results in increased expression of MTOR protein (PMID 26884967)
- Paraquat promotes the reaction [Maneb results in increased expression of MTOR protein] (PMID 22292029)
- [Paraquat co-treated with Maneb] affects the expression of MUC6 mRNA (PMID 22563483)
- [Maneb co-treated with Paraquat] results in decreased expression of MYADML2 mRNA (PMID 36117858)
- [alachlor co-treated with Captan co-treated with Diazinon co-treated with Endosulfan co-treated with mancozeb co-treated with Maneb] results in increased expression of MYC protein (PMID 19883720)
- [Maneb co-treated with Paraquat] results in decreased expression of MYCN mRNA (PMID 36117858)
- [Maneb co-treated with Paraquat] results in decreased expression of MYH7 mRNA (PMID 36117858)
- [Maneb co-treated with Paraquat] results in increased expression of MYL9 mRNA (PMID 36117858)
- [Maneb co-treated with Paraquat] results in increased expression of MYLIP mRNA (PMID 36117858)
- [Maneb co-treated with Paraquat] results in decreased expression of N6AMT1 mRNA (PMID 36117858)
- [Maneb co-treated with Paraquat] results in decreased expression of NAA25 mRNA (PMID 36117858)
- [Maneb co-treated with Paraquat] results in decreased expression of NAP1L2 mRNA (PMID 36117858)
- [Maneb co-treated with Paraquat] results in decreased expression of NAP1L3 mRNA (PMID 36117858)
- [Maneb co-treated with Paraquat] results in decreased expression of NBEA mRNA (PMID 36117858)
- Glyburide inhibits the reaction [[Maneb co-treated with Paraquat] results in increased expression of NCF1 protein] (PMID 34052309)
- Glyburide inhibits the reaction [[Paraquat co-treated with Maneb] results in increased expression of NCF1 protein] (PMID 32375810)
- [Maneb co-treated with Paraquat] affects the localization of NCF1 protein (PMID 28202386)
- [Maneb co-treated with Paraquat] results in increased expression of NCF1 protein (PMID 34052309)
- [Paraquat co-treated with Maneb] results in increased expression of NCF1 protein (PMID 29568078, 32375810)
- Taurine inhibits the reaction [[Paraquat co-treated with Maneb] affects the localization of NCF1 protein] (PMID 29568078)
- Taurine inhibits the reaction [[Paraquat co-treated with Maneb] results in increased expression of NCF1 protein] (PMID 29568078)
- [Maneb co-treated with Paraquat] results in decreased expression of NCOA7 mRNA (PMID 36117858)
- [Maneb co-treated with Paraquat] results in increased expression of NDNF mRNA (PMID 36117858)
- [Maneb co-treated with Paraquat] results in decreased expression of NDST3 mRNA (PMID 36117858)
- [Maneb co-treated with Paraquat] results in decreased expression of NECAB3 mRNA (PMID 36117858)
- [Maneb co-treated with Paraquat] results in decreased expression of NECAP1 mRNA (PMID 36117858)
- [Maneb co-treated with Paraquat] results in decreased expression of NEFM mRNA (PMID 36117858)
- [Maneb co-treated with Paraquat] results in decreased expression of NEMP1 mRNA (PMID 36117858)
- [Maneb co-treated with Paraquat] results in increased expression of NET1 mRNA (PMID 36117858)
- [Maneb co-treated with Paraquat] results in decreased expression of NEURL1A mRNA (PMID 36117858)
- [Maneb co-treated with Paraquat] results in decreased expression of NEUROD1 mRNA (PMID 23017109)
- [Maneb co-treated with Paraquat] results in decreased expression of NEUROD2 mRNA (PMID 36117858)
- [Paraquat co-treated with Maneb] affects the expression of NFAT5 mRNA (PMID 22563483)
- NFE2L2 gene mutant form results in increased susceptibility to Maneb (PMID 23764462)
- [NFE2L2 gene mutant form results in increased susceptibility to Maneb] which results in decreased abundance of Glutathione (PMID 23764462)
- [NFE2L2 gene mutant form results in increased susceptibility to Maneb] which results in increased abundance of Manganese (PMID 23764462)
- [NFE2L2 gene mutant form results in increased susceptibility to Maneb] which results in increased abundance of Thiobarbituric Acid Reactive Substances (PMID 23764462)
- [Paraquat co-treated with Maneb] affects the expression of NFIB mRNA (PMID 22563483)
- [Maneb co-treated with Paraquat] results in increased expression of NFKB1 mRNA (PMID 23963992)
- Melatonin inhibits the reaction [[Maneb co-treated with Paraquat] results in increased expression of NFKB1 mRNA] (PMID 23963992)
- Silymarin inhibits the reaction [[Maneb co-treated with Paraquat] results in increased expression of NFKB1 mRNA] (PMID 23963992)
- acetovanillone inhibits the reaction [[Maneb co-treated with Paraquat] results in increased phosphorylation of and results in decreased expression of NFKBIA protein] (PMID 28202386)
- [Maneb co-treated with Paraquat] results in increased phosphorylation of and results in decreased expression of NFKBIA protein (PMID 28202386)
- [Paraquat co-treated with Maneb] results in increased degradation of and results in increased phosphorylation of NFKBIA protein (PMID 29568078)
- Taurine inhibits the reaction [[Paraquat co-treated with Maneb] results in increased degradation of and results in increased phosphorylation of NFKBIA protein] (PMID 29568078)
- [Paraquat co-treated with Maneb] affects the expression of NGP mRNA (PMID 22563483)
- [Maneb co-treated with Paraquat] results in increased expression of NHP2 mRNA (PMID 36117858)
- [Maneb co-treated with Paraquat] results in decreased expression of NINL mRNA (PMID 36117858)
- [Maneb co-treated with Paraquat] results in decreased expression of NIPAL3 mRNA (PMID 36117858)
- [Paraquat co-treated with Maneb] affects the expression of NIPBL mRNA (PMID 22563483)
- [Maneb co-treated with Paraquat] results in decreased expression of NLGN1 mRNA (PMID 36117858)
- Glyburide inhibits the reaction [[Maneb co-treated with Paraquat] results in increased expression of NLRP3 protein] (PMID 34052309)
- Glyburide inhibits the reaction [[Paraquat co-treated with Maneb] results in increased expression of NLRP3 protein] (PMID 32375810)
- [Maneb co-treated with Paraquat] results in increased expression of NLRP3 protein (PMID 34052309)
- [Paraquat co-treated with Maneb] results in increased expression of NLRP3 protein (PMID 32375810)
- [Maneb co-treated with Paraquat] results in decreased expression of NMNAT1 mRNA (PMID 36117858)
- [Maneb co-treated with Paraquat] results in decreased expression of NMNAT2 mRNA (PMID 36117858)
- [Maneb co-treated with Paraquat] results in decreased expression of NOG mRNA (PMID 23017109)
- [Maneb co-treated with Paraquat] results in decreased expression of NOL4 mRNA (PMID 36117858)
- 4-(4-fluorophenyl)-2-(4-hydroxyphenyl)-5-(4-pyridyl)imidazole inhibits the reaction [[Paraquat co-treated with Maneb] results in increased expression of NOS2 mRNA] (PMID 20455021)
- acetovanillone inhibits the reaction [[Maneb co-treated with Paraquat] results in increased expression of NOS2 mRNA] (PMID 28202386)
- acetovanillone inhibits the reaction [[Paraquat co-treated with Maneb] results in increased expression of NOS2 mRNA] (PMID 30797899)
- Genistein inhibits the reaction [[Paraquat co-treated with Maneb] results in increased expression of NOS2 mRNA] (PMID 20455021)
- Glyburide inhibits the reaction [[Maneb co-treated with Paraquat] results in increased expression of NOS2 mRNA] (PMID 34052309)
- Glyburide inhibits the reaction [[Maneb co-treated with Paraquat] results in increased expression of NOS2 protein] (PMID 34052309)
- Glyburide inhibits the reaction [[Paraquat co-treated with Maneb] results in increased expression of NOS2 mRNA] (PMID 32375810)
- Glyburide inhibits the reaction [[Paraquat co-treated with Maneb] results in increased expression of NOS2 protein] (PMID 32375810)
- [Maneb co-treated with Paraquat] results in increased expression of NOS2 mRNA (PMID 23963992, 28202386, 34052309)
- [Maneb co-treated with Paraquat] results in increased expression of NOS2 protein (PMID 34052309)
- Melatonin inhibits the reaction [[Maneb co-treated with Paraquat] results in increased expression of NOS2 mRNA] (PMID 23963992)
- [Paraquat co-treated with Maneb] results in increased expression of NOS2 mRNA (PMID 20455021, 29568078, 30797899)
- [Paraquat co-treated with Maneb] results in increased expression of NOS2 protein (PMID 20455021, 32375810)
- pimagedine inhibits the reaction [[Paraquat co-treated with Maneb] results in increased expression of NOS2 mRNA] (PMID 20455021)
- prolinedithiocarbamate inhibits the reaction [[Paraquat co-treated with Maneb] results in increased expression of NOS2 mRNA] (PMID 20455021)
- Silymarin inhibits the reaction [[Maneb co-treated with Paraquat] results in increased expression of NOS2 mRNA] (PMID 23963992)
- Taurine inhibits the reaction [[Paraquat co-treated with Maneb] results in increased expression of NOS2 mRNA] (PMID 29568078)
- [Maneb co-treated with Paraquat] results in decreased expression of NOVA1 mRNA (PMID 36117858)
- [Paraquat co-treated with Maneb] affects the expression of NPS mRNA (PMID 22563483)
- [Maneb co-treated with Paraquat] results in decreased expression of NR2F2 mRNA (PMID 36117858)
- [Paraquat co-treated with Maneb] affects the expression of NR4A1 mRNA (PMID 22563483)
- [Maneb co-treated with Paraquat] results in decreased expression of NRIP2 mRNA (PMID 36117858)
- [Maneb co-treated with Paraquat] results in decreased expression of NRN1 mRNA (PMID 36117858)
- [Paraquat co-treated with Maneb] affects the expression of NRTN mRNA (PMID 22563483)
- [Maneb co-treated with Paraquat] results in decreased expression of NTN1 mRNA (PMID 23017109)
- [Maneb co-treated with Paraquat] results in decreased expression of NTN4 mRNA (PMID 36117858)
- [Maneb co-treated with Paraquat] results in decreased expression of NTNG1 mRNA (PMID 36117858)
- [Maneb co-treated with Paraquat] results in decreased expression of NTRK2 mRNA (PMID 23963992)
- Melatonin inhibits the reaction [[Maneb co-treated with Paraquat] results in decreased expression of NTRK2 mRNA] (PMID 23963992)
- Silymarin inhibits the reaction [[Maneb co-treated with Paraquat] results in decreased expression of NTRK2 mRNA] (PMID 23963992)
- [Maneb co-treated with Paraquat] results in increased expression of NUDT10 mRNA (PMID 36117858)
- [Maneb co-treated with Paraquat] results in decreased expression of NYAP1 mRNA (PMID 36117858)
- [Maneb co-treated with Paraquat] results in increased expression of OAZ2 mRNA (PMID 23963992)
- Silymarin inhibits the reaction [[Maneb co-treated with Paraquat] results in increased expression of OAZ2 mRNA] (PMID 23963992)
- [Maneb co-treated with Paraquat] results in increased expression of ODF3B mRNA (PMID 36117858)
- [Maneb co-treated with Paraquat] results in decreased expression of OGFOD1 mRNA (PMID 36117858)
- [Maneb co-treated with Paraquat] results in decreased expression of ONECUT2 mRNA (PMID 36117858)
- [Maneb co-treated with Paraquat] results in decreased expression of OSBPL6 mRNA (PMID 36117858)
- [Maneb co-treated with Paraquat] results in decreased expression of P2RY4 mRNA (PMID 23963992)
- Melatonin inhibits the reaction [[Maneb co-treated with Paraquat] results in decreased expression of P2RY4 mRNA] (PMID 23963992)
- [Maneb co-treated with Paraquat] results in decreased expression of PAK6 mRNA (PMID 36117858)
- [Maneb co-treated with Paraquat] results in decreased expression of PAMR1 mRNA (PMID 36117858)
- [Maneb co-treated with Paraquat] results in decreased expression of PARM1 mRNA (PMID 36117858)
